A compound

Properties
- Formula: C82H150N2O36P2
- Exact mass: 1800.9444
- Mol weight: 1802.01

Reactions
- KDO2-lipid A + H2O <=> this compound + (R)-3-(Tetradecanoyloxy)tetradecanoic acid (R12196, EC 3.1.1.-)

Pathways
- Lipopolysaccharide biosynthesis (map00540)

Classification
- Lipids > SL  Saccharolipids > SL02 Acylaminosugar glycans

Name of this compound: 3'-O-Deacylated KDO2-lipid A
KEGG compound C21992

Cross-references
- PubChem: 384585053
